4-Sulfobenzyl alcohol (cpd04079) in ModelSEED biochemistry

formula C7H7O4S, charge -1, mass 187.0; SMILES O=S(=O)([O-])c1ccc(CO)cc1; InChIKey VVQVMHASNBSOOC-UHFFFAOYSA-M

Synonyms: 4-(Hydroxymethyl)benzenesulfonate; 4-(hydroxymethyl)benzenesulfonate; 4-sulphobenzyl alcohol; p-sulfobenzyl alcohol

KEGG C06678; MetaCyc 4-SULFOBENZYL-ALCOHOL; ChEBI 11944

Formed in:
- NADH + O2 + H+ + Tosylate => H2O + NAD + 4-Sulfobenzyl alcohol (rxn03593, EC 1.14.13.-, 1.14.99.-)
Consumed in:
- NAD + 4-Sulfobenzyl alcohol <=> NADH + H+ + 4-Sulfobenzaldehyde (rxn03583, EC 1.1.1.257)